3,5-dichlorocatechol degradation

Organisms with evidence: Pseudomonas sp. P51, Cupriavidus pinatubonensis JMP134, Pseudomonas knackmussii, Sphingobium indicum, Sphingobium chlorophenolicum, Rhodococcus opacus, Paraburkholderia phenoliruptrix, Corynebacterium glutamicum ATCC 13032, Rhizobium sp. MTP-10005, Rhodococcus jostii RHA1, Hydrogenophaga intermedia
Source: MetaCyc

Identifier: PWY-6084
Pathway class: Chlorocatechol Degradation
Linked pathways: 3-oxoadipate -> 3-oxoadipate degradation
Expected taxonomic range: Bacteria

Reactions in order:
1. 3,5-dichlorocatechol + oxygen => 2,4-dichloro-cis,cis-muconate + 2 H+ (EC 1.13.11.M6; RXN-9855)
   enzyme: 3,5-dichlorocatechol 1,2-dioxygenase [Pseudomonas sp. P51], encoded by tcbC (P27098)
   enzyme: 3,5-dichlorocatechol 1,2-dioxygenase [Ralstonia eutropha], encoded by tfdC (Reut_D6466)
   enzyme: 3,5-dichlorocatechol 1,2-dioxygenase, gene not recorded
2. H+ + 2,4-dichloro-cis,cis-muconate => 2,4-dichloro-2,5-dihydro-5-oxofuran-2-acetate (EC 5.5.1.11; RXN-9856)
   enzyme: 2,4-dichloro-cis,cis-muconate dehalogenase, gene not recorded (protein chloromuconate cycloisomerase subunit)
   enzyme: 2,4-dichloro-cis,cis-muconate dehalogenase [Pseudomonas knackmussii], encoded by clcB (Q706U0)
   enzyme: 2,4-dichloro-cis,cis-muconate dehalogenase [Ralstonia eutropha], encoded by tfdDI (Reut_D6465)
3. 2,4-dichloro-2,5-dihydro-5-oxofuran-2-acetate => 2-chloro-trans-dienelactone + chloride + H+ (RXN-16227; spontaneous)
4. 2-chloro-trans-dienelactone => 2-chloro-cis-dienelactone (EC 5.2.1.10; 5.2.1.10-RXN)
   enzyme: 2-chloro-trans-dienelactone isomerase, gene not recorded
5. 2-chloro-cis-dienelactone + H2O => H+ + 2-chloromaleylacetate (EC 3.1.1.45; RXN-9857)
   enzyme: 2-chloro-cis-dienelactone hydrolase [Pseudomonas knackmussii], encoded by clcD (P0A115)
   enzyme: 2-chloro-cis-dienelactone hydrolase [Ralstonia eutropha], encoded by tfdEI (Reut_D6464)
   enzyme: 2-chloro-cis-dienelactone hydrolase [Pseudomonas sp. P51], encoded by tcbE (P27100)
   enzyme: 2-chloro-cis-dienelactone hydrolase, gene not recorded
6. 2-chloromaleylacetate + NAD(P)H + H+ => 5-chloro-3-oxoadipate + NAD(P)+ (EC 1.3.1.32; CHLOROMALERED-RXN)
   enzyme: 2-chloromaleylacetate reductase [Pseudomonas sp. P51], encoded by tcbF (P27101)
   enzyme: 2-chloromaleylacetate reductase [Sphingobium japonicum], encoded by linF (SJA_C2-04820)
   enzyme: 2-chloromaleylacetate reductase [Sphingobium chlorophenolicum], encoded by pcpE (Q8KN40)
   enzyme: 2-chloromaleylacetate reductase [Ralstonia eutropha], encoded by tcpD (Q471H8)
   enzyme: 2-chloromaleylacetate reductase, encoded by clcE
   enzyme: chloromaleylacetate reductase [Pseudomonas knackmussii], encoded by clcE (O30847)
   enzyme: 2-chloromaleylacetate reductase [Rhodococcus opacus], encoded by macA (O84992)
   enzyme: chloromaleylacetate reductase [Ralstonia eutropha], encoded by tfdFI (Reut_D6463)
7. 5-chloro-3-oxoadipate => 2-maleylacetate + chloride + H+ (RXN-18362; spontaneous)
8. 2-maleylacetate + NAD(P)H + H+ => 3-oxoadipate + NAD(P)+ (EC 1.3.1.32; MALEYLACETATE-REDUCTASE-RXN)
   enzyme: maleylacetate reductase, encoded by pnpE (C1I208)
   enzyme: maleylacetate reductase [Burkholderia phenoliruptrix], encoded by tftE (Q45072)
   enzyme: 2-maleylacetate reductase [Ralstonia eutropha], encoded by tcpD (Q471H8)
   enzyme: maleylacetate reductase [Sphingobium japonicum], encoded by linF (SJA_C2-04820)
   enzyme: 2-maleylacetate reductase, encoded by clcE
   enzyme: maleylacetate reductase [Pseudomonas knackmussii], encoded by clcE (O30847)
   enzyme: maleylacetate reductase [Ralstonia eutropha], encoded by tfdFI (Reut_D6463)
   enzyme: maleylacetate reductase [Corynebacterium glutamicum], encoded by Cgl1159 (Q8NR93), Cgl3057 (Q8NL91)
   enzyme: maleylacetate reductase [Rhizobium sp. MTP-10005], encoded by graC (A1IIX4)
   enzyme: maleylacetate reductase [Rhodococcus jostii], encoded by tsdD (Q0SFL7)
   enzyme: maleylacetate reductase [Rhodococcus opacus], encoded by macA (O84992)
   enzyme: 2-maleylacetate reductase [Pseudomonas sp. P51], encoded by tcbF (P27101)
   enzyme: maleylacetate reductase [Sphingobium chlorophenolicum], encoded by pcpE (Q8KN40)
   enzyme: 2-maleylacetate reductase [Hydrogenophaga intermedia], encoded by MAR

Genes (21): tcbC, tfdC, clcB, tfdDI, clcD, tfdEI, tcbE, tcbF, linF, pcpE, tcpD, clcE, macA, tfdFI, pnpE, tftE, Cgl1159, graC, tsdD, Cgl3057, MAR
